MNXR170283: dihydroflavanol 4-reductase

Reaction: H(+) + NADPH + a (2R,3R)-dihydroflavonol = NADP(+) + a (2R,3S,4S)-leucoanthocyanidin
Mass and charge balanced.
Compounds:
- H(+) (MNXM1; mnx:PROTON), H, charge 1, SMILES [H+]
- NADPH (MNXM738702; chebi:57783), C21H26N7O17P3, charge -4, SMILES NC(=O)C1=CN([C@@H]2O[C@H](COP(=O)([O-])OP(=O)([O-])OC[C@H]3O[C@@H](N4C=NC5=C4N=CN=C5N)[C@H](OP(=O)([O-])[O-])[C@@H]3O)[C@@H](O)[C@H]2O)C=CC1
- a (2R,3R)-dihydroflavonol (MNXM742168; chebi:138188), C15H3O3*9, charge 0, SMILES [*]C1=C([*])C([*])=C([C@H]2OC3=C([*])C([*])=C([*])C([*])=C3C(=O)[C@@H]2O)C([*])=C1[*]
- NADP(+) (MNXM5; chebi:58349), C21H25N7O17P3, charge -3, SMILES NC(=O)C1=CC=C[N+]([C@@H]2O[C@H](COP(=O)([O-])OP(=O)([O-])OC[C@H]3O[C@@H](N4C=NC5=C4N=CN=C5N)[C@H](OP(=O)([O-])[O-])[C@@H]3O)[C@@H](O)[C@H]2O)=C1
- a (2R,3S,4S)-leucoanthocyanidin (MNXM738690; chebi:138176), C15H5O3*9, charge 0, SMILES [*]C1=C([*])C([*])=C([C@H]2OC3=C([*])C([*])=C([*])C([*])=C3[C@H](O)[C@@H]2O)C([*])=C1[*]
EC numbers: 1.1.1.219 (dihydroflavanol 4-reductase)

The same reaction in each source database:
- Rhea 54444: a (2R,3S,4S)-leucoanthocyanidin + NADP(+) = a (2R,3R)-dihydroflavonol + NADPH + H(+)
- ModelSEED rxn48059: NADP + CPD-11512 = NADPH + H+ + 2R-3R-Dihydroflavonols
